MX2 (myxovirus (influenza virus) resistance 2 (mouse))
Signalling relations curated in SPIKE. Organism: Homo sapiens.

Upstream: ISGF3 activates (+) MX2 by transcription regulation. ISRE element is reported [Asano 2003, PMID 12657472]